Candidate Homo sapiens genes, from OCR of the figure and alias matching: SRD5A1, AKR1C2, HSD17B6, RDH5, DHRS9, RDH16, AKR1C3, HSD17B1, CYP17A1, HSD17B2, HSD17B3

Caption: Pathways to DHT synthesis (modified from Ref. ). 5α-reductase (SRD5A) 1, 2 or 3 (frontdoor pathway; pink) metabolize testosterone to dihydrotestosterone (DHT). 3α-oxidoreductase (primary backdoor pathway; purple) or aldo-keto reductase (secondary backdoor pathway; green) enzymes convert androstanediol or androstanedione, respectively to DHT.
Paper: Potential impact of combined inhibition of 3α-oxidoreductases and 5α-reductases on prostate cancer. Michael V. Fiandalo, et al. Asian J Urol. 2019 Jan;6(1):50-56. PMC6363635, F1
Pathway figure: Pathways to DHT synthesis (modified from Ref
